Pathway figure: An illustrative model to show the proposed mechanism of miR-126-3p promoting sorafenib resistance in HCC
Paper: miR-126-3p contributes to sorafenib resistance in hepatocellular carcinoma via downregulating SPRED1. Wenliang Tan, et al. Ann Transl Med. 2021 Jan;9(1):38. PMC7859776, F7
Text mining of the figure suggests these Homo sapiens genes: PDGFRB, SPRED1, NDUFA13

Caption: An illustrative model to show the proposed mechanism of miR-126-3p promoting sorafenib resistance in HCC. Sorafenib is a multikinase inhibitor which acts against several receptor tyrosine kinases, including PDGFR-β and VEGFR2, and then blocks the Raf/MEK/ERK signaling pathway. SPRED1 inhibits MEK/ERK activation by forming a complex with Raf. However, miR-126-3p can directly inhibit SPRED1 expression and then activate the ERK signaling pathway, thus impairing the anti-tumor effect of sorafenib against HCC. Taken together, inhibiting miR-126-3p could enhance sorafenib sensitivity against HCC through synergistically suppressing the Raf/MEK/ERK signaling pathway.
